dTDP-glucose 4,6-dehydratase (EC 4.2.1.46): catalytic mechanism

The conversion of dTDP-glucose into dTDP-4-keto-6-deoxyglucose by Escherichia coli dTDP-glucose 4,6-dehydratase) takes place in the active site in three steps: dehydrogenation to dTDP-4-ketoglucose, dehydration to dTDP-4-ketoglucose-5,6-ene, and rereduction of C6 to the methyl group. The 4,6-dehydratase makes use of tightly bound NAD+ as the coenzyme for transiently oxidizing the substrate, activating it for the dehydration step.
Reference protein: dTDP-glucose 4,6-dehydratase 2, rffG (P27830) of Escherichia coli (strain K12)
Reaction: dTDP-alpha-D-glucose(2-) (CHEBI:57477) => water (CHEBI:15377) + dTDP-4-dehydro-6-deoxy-alpha-D-glucose(2-) (CHEBI:57649)

Catalytic residues:
- Lys164 (Lys164 in PDB 1bxk chain A, CATH 3.40.50.720): attractive charge-charge interaction, electrostatic stabiliser, increase acidity, increase basicity
- Asp135 (Asp135 in PDB 1bxk chain A, CATH 3.40.50.720): hydrogen bond acceptor, hydrogen bond donor, proton acceptor, proton donor
- Glu136 (Glu136 in PDB 1bxk chain A, CATH 3.40.50.720): hydrogen bond acceptor, hydrogen bond donor, proton acceptor, proton donor
- Tyr160 (Tyr160 in PDB 1bxk chain A, CATH 3.40.50.720): attractive charge-charge interaction, hydrogen bond acceptor, hydrogen bond donor, proton acceptor, proton donor
- Thr134 (Thr134 in PDB 1bxk chain A, CATH 3.40.50.720): electrostatic stabiliser, hydrogen bond donor, increase acidity, increase basicity

Mechanism proposal 1 (rating 3 of 3): QM/MM studies found water is more likely to be eliminated via a step-wise E1cb mechanism. See other mechanism for further references.
Step 1. Tyr160 deprotonates the 4-hydroxyl group of the substrate, which initiates the elimination of the substrate C4 hydride to the C4 position of NAD+.
Step 2. Glu136 removes the C5 proton this leads to an oxyanion forming on C4, in the first step of an E1cb elimination.
Step 3. The collapse of the oxyanion causes water to be eliminated from C6 with Asp135 acting as the proton donor.
Step 4. NADH eliminates a hydride from its C4 position to the C6 position of the intermediate, resulting in concomitant protonation of the C5 position with the proton donor being Glu136.
Step 5. Asp135 deprotonates water, which in turn deprotonated Tyr160 in an inferred return step.
Chemical components: bimolecular nucleophilic addition, native state of cofactor regenerated, overall reactant used, intermediate terminated, overall product formed, inferred reaction step, hydride transfer, native state of enzyme regenerated, proton relay, unimolecular elimination by the conjugate base, dehydration, cofactor used, bimolecular elimination, intermediate formation, proton transfer
References: doi:10.1039/c4ra04406a

Mechanism proposal 2 (rating 1 of 3): Firstly a basic group on the enzyme, Tyr160, abstracts a proton from the C4 hydroxyl group followed by hydride transfer to the nicotinamide ring of NAD. Glu136 removes the C5 proton causing syn elimination of the 6-hydroxyl group, which is subsequently protonated by Asp135. NADH eliminates a hydride from its C4 position to the C6 position of the intermediate, resulting in concomitant protonation of the C5 position with the proton donor being Glu136.
Step 1. Tyr160 deprotonates the 4-hydroxyl group of the substrate, which initiates the elimination of the substrate C4 hydride to the C4 position of NAD+.
Step 2. Glu136 removes the C5 proton causing syn elimination of the 6-hydroxyl group, which is subsequently protonated by Asp135.
Step 3. NADH eliminates a hydride from its C4 position to the C6 position of the intermediate, resulting in concomitant protonation of the C5 position with the proton donor being Glu136.
Step 4. Asp135 deprotonates water, which in turn deprotonated Tyr160 in an inferred return step.
Chemical components: bimolecular nucleophilic addition, native state of cofactor regenerated, overall reactant used, intermediate terminated, overall product formed, inferred reaction step, hydride transfer, native state of enzyme regenerated, proton relay, unimolecular elimination by the conjugate base, dehydration, cofactor used, bimolecular elimination, intermediate formation, proton transfer
References: Concerted and Stepwise Dehydration Mechanisms Observed in Wild-Type and MutatedEscherichia colidTDP-Glucose 4,6-Dehydratase† (PMID:11851427); Mechanistic Roles of Thr134, Tyr160, and Lys 164 in the Reaction Catalyzed by dTDP-Glucose 4,6-Dehydratase† (PMID:11478886); The crystal structure of dTDP-d-glucose 4,6-dehydratase (RmlB) from Salmonella enterica serovar typhimurium, the second enzyme in the dTDP-l-rhamnose pathway (PMID:11243820)
